Reaction: L-lysine (MNXM1364268) [side 1] + ATP (MNXM3) [side 2] = L-lysine (MNXM1364268) [side 2] + ADP (MNXM40333) [side 2]
Not balanced or not checked. Transport between compartments.

The same reaction in each source database:
- ModelSEED: ATP [inside] + Lysine [outside] = ADP [inside] + Lysine [inside]

Names: JM_Cre_654

Source identifiers: ModelSEED rxn34133
MetaNetX MNXR180582
